Reaction: O-[S-(17Z-hexatriacontenoylpantetheine)-4'-phosphoryl]-L-serine(1-) residue + Malonyl-acyl-carrierprotein- = O-{S-[(19Z)-3-oxooctatriacontenoylpantetheine]-4'-phosphoryl}-L-serine(1-) residue + CO2 + Holo-ACP-Synthases
Not balanced or not checked.
Compounds:
- O-[S-(17Z-hexatriacontenoylpantetheine)-4'-phosphoryl]-L-serine(1-) residue (MNXM11083; chebi:87919), C50H93N3O9PS*2, charge -1, SMILES [*]N[C@@H](COP(=O)([O-])OCC(C)(C)[C@@H](O)C(=O)NCCC(=O)NCCSC(=O)CCCCCCCCCCCCCCC/C=C\CCCCCCCCCCCCCCCCCC)C([*])=O
- Malonyl-acyl-carrierprotein- (MNXM731940; seedM:cpd11492)
- O-{S-[(19Z)-3-oxooctatriacontenoylpantetheine]-4'-phosphoryl}-L-serine(1-) residue (MNXM11085; chebi:87920), C52H95N3O10PS*2, charge -1, SMILES [*]N[C@@H](COP(=O)([O-])OCC(C)(C)[C@@H](O)C(=O)NCCC(=O)NCCSC(=O)CC(=O)CCCCCCCCCCCCCCC/C=C\CCCCCCCCCCCCCCCCCC)C([*])=O
- CO2 (MNXM13; chebi:16526), CO2, charge 0, SMILES O=C=O
- Holo-ACP-Synthases (MNXM527166; seedM:cpd27255)

The same reaction in each source database:
- ModelSEED: Malonyl-acyl-carrierprotein- + a cis-delta17-C36:1-[acp] = CO2 + Holo-ACP-Synthases + a cis-delta19-3-oxo-C38:1-[acp]

Names: cis-delta19-3-oxo-C38:1-[acyl-carrier protein] synthase; RXN1G-1003.c; RXN1G-1003.e; beta-ketoacyl-[acyl-carrier-protein] synthase I
EC numbers: 2.3.1.41 (beta-ketoacyl-[acyl-carrier-protein] synthase I)
Source identifiers: ModelSEED rxn26532, ModelSEED rxn38544
MetaNetX MNXR177797
